holo-[aryl-carrier protein] (cpd42979) in ModelSEED biochemistry

Formed in:
- CoA + apo-[aryl-carrier protein] <=> Adenosine 3-5-bisphosphate + H+ + holo-[aryl-carrier protein] (rxn52617)
- N1-(3,4-dihydroxybenzoyl)-N8,N'8-citryl-bis(spermidine) + 3,4-dihydroxybenzoyl-[aryl-carrier protein] <=> H+ + petrobactin + holo-[aryl-carrier protein] (rxn55538)
- N8,N'8-citryl-bis(spermidine) + 3,4-dihydroxybenzoyl-[aryl-carrier protein] <=> H+ + N1-(3,4-dihydroxybenzoyl)-N8,N'8-citryl-bis(spermidine) + holo-[aryl-carrier protein] (rxn55586)
- N-citryl-spermidine + 3,4-dihydroxybenzoyl-[aryl-carrier protein] <=> H+ + 3,4-dihydroxybenzoate-spermidine-citrate + holo-[aryl-carrier protein] (rxn55587)
Consumed in:
- (2,3-Dihydroxybenzoyl)adenylate + holo-[aryl-carrier protein] <=> AMP + H+ + 2,3-dihydroxybenzoyl-[aryl-carrier protein] (rxn52656)
- ATP + 2,3-Dihydroxybenzoate + holo-[aryl-carrier protein] <=> PPi + AMP + 2,3-dihydroxybenzoyl-[aryl-carrier protein] (rxn55102)
- ATP + Protocatechuate + holo-[aryl-carrier protein] <=> PPi + AMP + 3,4-dihydroxybenzoyl-[aryl-carrier protein] (rxn55260)
- 3,4-dihydroxybenzoate-adenylate + holo-[aryl-carrier protein] <=> AMP + H+ + 3,4-dihydroxybenzoyl-[aryl-carrier protein] (rxn55263)
- ATP + AHBA + holo-[aryl-carrier protein] <=> PPi + AMP + 3-amino-5-hydroxybenzoyl-[aryl-carrier protein] (rxn55269)